PrpR regulon
Pseudomonas putida KT2440, RegPrecise 3

Biological process: Methylcitrate utilization
Effector: 2-methylcitrate
Regulator family: GntR/Others
Regulator locus tag: PP2333
Regulog: PrpR - Pseudomonadaceae
Regulator type: Transcription factor
Regulation mode: repressor
Size: 6 genes in 1 operons
Method: comparative genomics reconstruction; positions are relative to the first gene's start codon

Regulated operons:
- prpR-prpB-prpC-acnD-prpF-prpD. Sites: ATTGTCGACAAT at -85 (score 5.8); GGTGTCGACAAT at -12 (score 4.8). Genes: prpR (PP2333): Propionate catabolism transcriptional regulator, GntR family; prpB (PP2334): Methylisocitrate lyase (EC 4.1.3.30); prpC (PP2335): 2-methylcitrate synthase (EC 2.3.3.5); acnD (PP2336): Aconitate hydratase, predicted 2-methylcitrate dehydratase FeS dependent (EC 4.2.1.79); prpF (PP2337): Aconitase accessory protein PrpF; prpD (PP2338): 2-methylcitrate dehydratase (EC 4.2.1.79).
